Organism: Homo sapiens
Source: PhosphoSitePlus regulatory sites

Modified sites with a known effect (2):
- S16 phosphorylation: LEKTRRKsASDQWNT | function: molecular association, regulation; phosphorylation | process: carcinogenesis, induced; cell growth, induced; signaling pathway regulation | protein binding: KRas (induced) | note: induces C-Raf phosphorylation, induces Ras/MAPK signaling pathway | PMID 34711817
- S18 phosphorylation: KTRRKSAsDQWNTDN | function: molecular association, regulation; phosphorylation | process: carcinogenesis, induced; cell growth, induced; signaling pathway regulation | protein binding: KRas (induced) | note: induces C-Raf phosphorylation, induces Ras/MAPK signaling pathway | PMID 34711817

Protein: NGEF (neuronal guanine nucleotide exchange factor)
Protein type: GEF; GEF, Rac/Rho
UniProt: Q8N5V2
